3-oxo-cis-myristol-7-eoyl-[acyl-carrier protein] (cpd15374) in ModelSEED biochemistry

formula C25H43N2O9PRS, charge -1, mass 579.0

BiGG 3ocmrs7eACP

Formed in:
- Malonyl-acyl-carrierprotein- + cis-dodec-5-enoyl-[acyl-carrier protein] <=> CO2 + ACP + 3-oxo-cis-myristol-7-eoyl-[acyl-carrier protein] (rxn07998, EC 2.3.1.41)
Consumed in:
- NADPH + H+ + 3-oxo-cis-myristol-7-eoyl-[acyl-carrier protein] <=> NADP + (R)-3-hydroxy-cis-myristol-7-eoyl-[acyl-carrier protein] (rxn07989, EC 1.1.1.100)